Oxidoreduction: reactions of human microbiome metabolites

Source: MiMeDB, the Microbial Metabolites Database

Reactions (main precursor => main product):
Hydrogen peroxide => Heme D; enzyme: Catalase HPII; found in 1 microbe, among them Escherichia coli; source PathBank